Pathway: L-isoleucine biosynthesis
Organism: Chloroflexus aggregans (strain MD-66 / DSM 9485)

Class: Amino-acid biosynthesis

Sub-pathway: L-isoleucine from 2-oxobutanoate
Step 2 of 4: Ketol-acid reductoisomerase (NADP(+)), gene ilvC (Cagg_1242), UniProt B8G7X1, EC 1.1.1.86
  (2R)-2,3-dihydroxy-3-methylbutanoate + NADP(+) = (2S)-2-acetolactate + NADPH + H(+) [RHEA:22068]
  (2R,3R)-2,3-dihydroxy-3-methylpentanoate + NADP(+) = (S)-2-ethyl-2-hydroxy-3-oxobutanoate + NADPH + H(+) [RHEA:13493]
  Cofactors: Mg(2+)
  Evidence for the pathway: by sequence model
Step 3 of 4: Dihydroxy-acid dehydratase, gene ilvD (Cagg_1109), UniProt B8G762, EC 4.2.1.9
  (2R)-2,3-dihydroxy-3-methylbutanoate => 3-methyl-2-oxobutanoate + H2O [RHEA:24809]
  (2R,3R)-2,3-dihydroxy-3-methylpentanoate => (S)-3-methyl-2-oxopentanoate + H2O [RHEA:27694]
  Cofactors: [2Fe-2S] cluster, Mg(2+)
  Function: Functions in the biosynthesis of branched-chain amino acids. Catalyzes the dehydration of (2R,3R)-2,3-dihydroxy-3-methylpentanoate (2,3-dihydroxy-3-methylvalerate) into 2-oxo-3-methylpentanoate (2-oxo-3-methylvalerate) and of (2R)-2,3-dihydroxy-3-methylbutanoate (2,3-dihydroxyisovalerate) into 2-oxo-3-methylbutanoate (2-oxoisovalerate), the penultimate precursor to L-isoleucine and L-valine, respectively.
  Evidence for the pathway: by sequence model
